iAM_Pb448: Fatty acid activation
Organism: Plasmodium berghei
7 reactions and 6 genes.
The model file names no subsystems; reactions are grouped by the subsystem or pathway that their identifiers have in BiGG, VMH, KEGG or MetaCyc, so a group may be only a fragment of its pathway.

1. Fatty-acid--CoA ligase (octanoate) (FACOAL80), EC 6.2.1.3
   ATP + Coenzyme A + Octanoate (n-C8:0) -> AMP + Octanoyl-CoA (n-C8:0CoA) + Diphosphate  (cytosol)
   Genes: PBANKA_123990 or PBANKA_111870 or PBANKA_010470 or PBANKA_031180 or PBANKA_145330 or PBANKA_0311800

2. Fatty acid  CoA ligase  hexadecenoate (FACOAL161)
   ATP + Coenzyme A + Hexadecenoate (n-C16:1) -> AMP + Hexadecenoyl-CoA (n-C16:1CoA) + Diphosphate  (cytosol)
   Genes: PBANKA_123990 or PBANKA_111870 or PBANKA_010470 or PBANKA_031180 or PBANKA_145330 or PBANKA_0311800

3. Fatty acid  CoA ligase  hexadecanoate (FACOAL160), EC 6.2.1.3
   ATP + Coenzyme A + Hexadecanoate (n-C16:0) -> AMP + Palmitoyl-CoA (n-C16:0CoA) + Diphosphate  (cytosol)
   Genes: PBANKA_123990 or PBANKA_111870 or PBANKA_010470 or PBANKA_031180 or PBANKA_145330 or PBANKA_0311800

4. Fatty acid  CoA ligase  octadecanoate (FACOAL180), EC 6.2.1.3
   ATP + Coenzyme A + Octadecanoate (n-C18:0) -> AMP + Diphosphate + Stearoyl-CoA (n-C18:0CoA)  (cytosol)
   Genes: PBANKA_123990 or PBANKA_111870 or PBANKA_010470 or PBANKA_031180 or PBANKA_145330 or PBANKA_0311800

5. Fatty acid  CoA ligase  octadecenoate (FACOAL181)
   ATP + Coenzyme A + Octadecenoate (n-C18:1) -> AMP + Octadecenoyl-CoA (n-C18:1CoA) + Diphosphate  (cytosol)
   Genes: PBANKA_123990 or PBANKA_111870 or PBANKA_010470 or PBANKA_031180 or PBANKA_145330 or PBANKA_0311800

6. Linoleic acid:CoA ligase (AMP-forming) (FACOAL1821), EC 6.2.1.3
   ATP + Coenzyme A + Linoleic acid (all cis C18:2) n-6 -> AMP + Linoleic coenzyme A + Diphosphate  (cytosol)
   Genes: PBANKA_123990 or PBANKA_111870 or PBANKA_010470 or PBANKA_031180 or PBANKA_145330 or PBANKA_0311800

7. Fatty-acid--CoA ligase (FACOAL204), EC 6.2.1.15
   Arachidonic acid + ATP + Coenzyme A -> AMP + C20:4-CoA + Diphosphate  (cytosol)
   Genes: PBANKA_123990 or PBANKA_111870 or PBANKA_010470 or PBANKA_031180 or PBANKA_145330 or PBANKA_0311800